SLC34A1 (Homo sapiens): relations recorded in HumanCyc
Pathway Commons derived these pairs by rule from the database's reactions. Any PMIDs belong to those reactions, and may not test the pair.

SLC34A1 catalyses a step that follows the step catalysed by ATP1A1 [PMID 2078500, 2430951, 2477373, 2559024, 2838329, 8288239 and 19 more]; ATP1A2 [PMID 2078500, 2430951, 2477373, 2559024, 2838329, 8288239 and 19 more]; ATP1A3 [PMID 2078500, 2430951, 2477373, 2559024, 2838329, 8288239 and 19 more]; ATP1A4 [PMID 2078500, 2430951, 2477373, 2559024, 2838329, 8288239 and 19 more]; ATP1B1 [PMID 2078500, 2430951, 2477373, 2559024, 2838329, 8288239 and 19 more]; ATP1B2 [PMID 2078500, 2430951, 2477373, 2559024, 2838329, 8288239 and 19 more]; ATP1B3 [PMID 2078500, 2430951, 2477373, 2559024, 2838329, 8288239 and 19 more]; FXYD2 [PMID 2078500, 2430951, 2477373, 2559024, 2838329, 8288239 and 19 more]; NKAIN1; NKAIN2; NKAIN3; NKAIN4; SLC24A2; SLC24A3; SLC24A4; SLC24A5; SLC8A1; SLC8A2.
SLC34A1 catalyses a step that precedes the step catalysed by ATP1A1 [PMID 2078500, 2430951, 2477373, 2559024, 2838329, 8288239 and 19 more]; ATP1A2 [PMID 2078500, 2430951, 2477373, 2559024, 2838329, 8288239 and 19 more]; ATP1A3 [PMID 2078500, 2430951, 2477373, 2559024, 2838329, 8288239 and 19 more]; ATP1A4 [PMID 2078500, 2430951, 2477373, 2559024, 2838329, 8288239 and 19 more]; ATP1B1 [PMID 2078500, 2430951, 2477373, 2559024, 2838329, 8288239 and 19 more]; ATP1B2 [PMID 2078500, 2430951, 2477373, 2559024, 2838329, 8288239 and 19 more]; ATP1B3 [PMID 2078500, 2430951, 2477373, 2559024, 2838329, 8288239 and 19 more]; FXYD2 [PMID 2078500, 2430951, 2477373, 2559024, 2838329, 8288239 and 19 more]; NKAIN1; NKAIN2; NKAIN3; NKAIN4; SLC24A2; SLC24A3; SLC24A4; SLC24A5 [PMID 2078500, 8288239, 8302848, 8327470, 10198426, 10329428 and 9 more]; SLC8A1; SLC8A2.
SLC34A1 controls transport of the chemical sodium(1+) [PMID 2078500, 8288239, 8302848, 8327470, 10198426, 10329428 and 6 more].